# 6-deoxy-6-sulfo-D-fructose transketolase subunit SqwG
KEGG ortholog K28644
Symbol: sqwG
EC: 2.2.1.15

[Reactions catalysed]
4-Deoxy-4-sulfo-D-erythrulose + D-Glyceraldehyde 3-phosphate <=> D-Xylulose 5-phosphate + Sulfoacetaldehyde (R13001)
6-Deoxy-6-sulfo-D-fructose + D-Glyceraldehyde 3-phosphate <=> D-Xylulose 5-phosphate + 4-Deoxy-4-sulfo-D-erythrose (R13000)

[Pathways]
Sulfoquinovose metabolism (map00566)
Metabolic pathways (map01100)

[Modules]
Sulfoquinovose degradation, beta-sulfoquinovose => isethionate (M01052)

[Functional classification]
Enzymes > 2. Transferases > 2.2  Transferring aldehyde or ketonic groups > 2.2.1  Transketolases and transaldolases > 2.2.1.15  6-deoxy-6-sulfo-D-fructose transketolase

[Cross-references]
COG: COG3959

[References]
Liu J et al. Mechanistically diverse pathways for sulfoquinovose degradation in bacteria. ACS Catal 11:14740-14750 (2021) doi:10.1021/acscatal.1c04321
